Reaction: UDP (MNXM1102128) + core 6 (MNXM7200) = UDP-N-acetyl-alpha-D-glucosamine (MNXM1104529) + N-Acetyl-alpha-D-galactosaminyl-polypeptide (MNXM7559)
Not balanced or not checked.

The same reaction in each source database:
- BiGG: H+ + Core6 g + UDP C9H11N2O12P2 = Tn antigen g + UDP-N-acetyl-D-glucosamine

Names: Core 6 beta-GlcNAc-transferase A, Golgi apparatus

Source identifiers: BiGG CORE6GTg
MetaNetX MNXR96858
